# ESS2
Organism: Homo sapiens
Identifier: Q96DF8
Protein name: Splicing factor ESS-2 homolog

Regulation collected from pathway and interaction resources:
- Binding partners, no direction known: FRA10AC1 [HINT, IntAct, Lit-BM-17; PMID 33961781, 34694367, 22365833]

Intercellular roles and location: intracellular